One subsystem of Haecon_GEMv05, a genome-scale metabolic model of Haemonchus contortus: 38 reactions and 4 genes.

1. MAR03053
   12,15,18,21-tetracosatetraenoyl-CoA + 11 CoA + 7 FAD + 11 H2O + 11 NAD+ → 12 acetyl-CoA + 7 FADH2 + 11 H+ + 11 NADH  (peroxisome)

2. MAR03054
   (9Z,12Z,15Z,18Z,21Z)-tetracosapentaenoyl-CoA + 11 CoA + 6 FAD + 11 H2O + 11 NAD+ → 12 acetyl-CoA + 6 FADH2 + 11 H+ + 11 NADH  (peroxisome)

3. MAR03055
   (9Z,12Z,15Z,18Z)-tetracosatetraenoyl-CoA + 11 CoA + 11 FAD + 11 H2O + 11 NAD+ → 12 acetyl-CoA + 11 FADH2 + 3 H+ + 11 NADH  (peroxisome)

4. MAR03057, EC 1.3.3.6
   FAD + hexacosanoyl-CoA → (2E)-hexacosenoyl-CoA + FADH2  (peroxisome)
   Genes: V3C99_004769
   Evidence: PMID 7876265, 17458872

5. MAR03058, EC 4.2.1.17
   (2E)-hexacosenoyl-CoA + H2O → 3-hydroxyhexacosanoyl-CoA  (peroxisome)
   Genes: V3C99_005832 and V3C99_013502
   Evidence: PMID 16385454, 8902629, 9089413

6. MAR03060, EC 2.3.1.16
   3-oxohexacosanoyl-CoA + CoA → acetyl-CoA + tetracosanoyl-CoA  (peroxisome)
   Genes: V3C99_015297
   Evidence: PMID 1679347

7. MAR03062, EC 1.3.3.6
   FAD + tetracosanoyl-CoA → (2E)-tetracosenoyl-CoA + FADH2  (peroxisome)
   Genes: V3C99_004769

8. MAR03063, EC 4.2.1.17
   (2E)-tetracosenoyl-CoA + H2O → 3-hydroxytetracosanoyl-CoA  (peroxisome)
   Genes: V3C99_005832 and V3C99_013502

9. MAR03065, EC 2.3.1.16
   3-oxotetracosanoyl-CoA + CoA → acetyl-CoA + docosanoyl-CoA  (peroxisome)
   Genes: V3C99_015297

10. MAR03066, EC 1.3.3.6
   docosanoyl-CoA + FAD → (2E)-docosenoyl-CoA + FADH2  (peroxisome)
   Genes: V3C99_004769

11. MAR03067, EC 4.2.1.17
   (2E)-docosenoyl-CoA + H2O → 3-hydroxydocosanoyl-CoA  (peroxisome)
   Genes: V3C99_005832 and V3C99_013502

12. MAR03069, EC 2.3.1.16
   3-oxodocosanoyl-CoA + CoA → acetyl-CoA + eicosanoyl-CoA  (peroxisome)
   Genes: V3C99_015297

13. MAR03070, EC 1.3.3.6
   eicosanoyl-CoA + FAD → (2E)-eicosenoyl-CoA + FADH2  (peroxisome)
   Genes: V3C99_004769

14. MAR03071, EC 4.2.1.17
   (2E)-eicosenoyl-CoA + H2O → 3-hydroxyeicosanoyl-CoA  (peroxisome)
   Genes: V3C99_005832 and V3C99_013502

15. MAR03073, EC 2.3.1.16
   3-oxoeicosanoyl-CoA + CoA → acetyl-CoA + stearoyl-CoA  (peroxisome)
   Genes: V3C99_015297

16. MAR03074, EC 1.3.3.6
   FAD + stearoyl-CoA → (2E)-octadecenoyl-CoA + FADH2  (peroxisome)
   Genes: V3C99_004769

17. MAR03075, EC 4.2.1.17
   (2E)-octadecenoyl-CoA + H2O → 3-hydroxyoctadecanoyl-CoA  (peroxisome)
   Genes: V3C99_005832 and V3C99_013502

18. MAR03077, EC 2.3.1.16
   3-oxooctadecanoyl-CoA + CoA → acetyl-CoA + palmitoyl-CoA  (peroxisome)
   Genes: V3C99_015297

19. MAR03078, EC 1.3.3.6
   FAD + palmitoyl-CoA → (2E)-hexadecenoyl-CoA + FADH2  (peroxisome)
   Genes: V3C99_004769
   Evidence: PMID 17603022, 6240978, 7876265

20. (S)-3-Hydroxyhexadecanoyl-CoA hydro-lyase, EC 4.2.1.17
   (2E)-hexadecenoyl-CoA + H2O → (S)-3-hydroxyhexadecanoyl-CoA  (peroxisome)
   Genes: V3C99_005832 and V3C99_013502
   Evidence: PMID 8012501, 8188243

21. myristoyl-CoA:acetylCoA C-myristoyltransferase, EC 2.3.1.16
   3-oxopalmitoyl-CoA + CoA → acetyl-CoA + myristoyl-CoA  (peroxisome)
   Genes: V3C99_015297
   Evidence: PMID 10706581, 1121274, 1679347, 3194209, 6378901, 8241273

22. MAR03082, EC 1.3.3.6
   FAD + myristoyl-CoA → (2E)-tetradecenoyl-CoA + FADH2  (peroxisome)
   Genes: V3C99_004769
   Evidence: PMID 17603022, 6240978, 7876265

23. (S)-3-Hydroxytetradecanoyl-CoA hydro-lyase, EC 4.2.1.17
   (2E)-tetradecenoyl-CoA + H2O → (S)-3-hydroxytetradecanoyl-CoA  (peroxisome)
   Genes: V3C99_005832 and V3C99_013502
   Evidence: PMID 8012501, 8188243

24. Lauroyl-CoA:acetyl-CoA C-acyltransferase, EC 2.3.1.16
   3-oxotetradecanoyl-CoA + CoA → acetyl-CoA + lauroyl-CoA  (peroxisome)
   Genes: V3C99_015297
   Evidence: PMID 1121274, 1679347, 3194209, 6378901, 8241273

25. MAR03086, EC 1.3.3.6
   FAD + lauroyl-CoA → (2E)-dodecenoyl-CoA + FADH2  (peroxisome)
   Genes: V3C99_004769
   Evidence: PMID 17603022, 6240978, 7876265

26. (S)-3-Hydroxydodecanoyl-CoA hydro-lyase, EC 4.2.1.17
   (2E)-dodecenoyl-CoA + H2O → (S)-3-hydroxydodecanoyl-CoA  (peroxisome)
   Genes: V3C99_005832 and V3C99_013502
   Evidence: PMID 8012501, 8188243

27. Decanoyl-CoA:acetyl-CoA C-acyltransferase, EC 2.3.1.16
   3-oxododecanoyl-CoA + CoA → acetyl-CoA + decanoyl-CoA  (peroxisome)
   Genes: V3C99_015297
   Evidence: PMID 1121274, 1679347, 3194209, 6378901, 8241273

28. MAR03090, EC 1.3.3.6
   decanoyl-CoA + FAD → (2E)-decenoyl-CoA + FADH2  (peroxisome)
   Genes: V3C99_004769
   Evidence: PMID 17603022, 6240978, 7876265

29. (S)-Hydroxydecanoyl-CoA hydro-lyase, EC 4.2.1.17
   (2E)-decenoyl-CoA + H2O → (S)-hydroxydecanoyl-CoA  (peroxisome)
   Genes: V3C99_005832 and V3C99_013502
   Evidence: PMID 8012501, 8188243

30. Octanoyl-CoA:acetyl-CoA C-acyltransferase, EC 2.3.1.16
   3-oxodecanoyl-CoA + CoA → acetyl-CoA + octanoyl-CoA  (peroxisome)
   Genes: V3C99_015297
   Evidence: PMID 1121274, 1679347, 3194209, 6378901, 8241273

31. MAR03094, EC 1.3.3.6
   FAD + octanoyl-CoA → (2E)-octenoyl-CoA + FADH2  (peroxisome)
   Genes: V3C99_004769
   Evidence: PMID 13295225, 3597357

32. (S)-Hydroxyoctanoyl-CoA hydro-lyase, EC 4.2.1.17
   (2E)-octenoyl-CoA + H2O → (S)-hydroxyoctanoyl-CoA  (peroxisome)
   Genes: V3C99_005832 and V3C99_013502
   Evidence: PMID 8012501, 8188243, 13295248

33. Hexanoyl-CoA:acetyl-CoA C-acyltransferase, EC 2.3.1.16
   3-oxooctanoyl-CoA + CoA → acetyl-CoA + hexanoyl-CoA  (peroxisome)
   Genes: V3C99_015297
   Evidence: PMID 1121274, 1679347, 3194209, 6378901, 8241273, 1550553

34. MAR03098, EC 1.3.3.6
   FAD + hexanoyl-CoA → (2E)-hexenoyl-CoA + FADH2  (peroxisome)
   Genes: V3C99_004769
   Evidence: PMID 13295225, 3597357

35. (S)-Hydroxyhexanoyl-CoA hydro-lyase, EC 4.2.1.17
   (2E)-hexenoyl-CoA + H2O → (S)-hydroxyhexanoyl-CoA  (peroxisome)
   Genes: V3C99_005832 and V3C99_013502
   Evidence: PMID 8012501, 8188243, 13295248

36. butanoyl-CoA:acetyl-CoA C-butanoyltransferase, EC 2.3.1.16
   3-oxohexanoyl-CoA + CoA → acetyl-CoA + butyryl-CoA  (peroxisome)
   Genes: V3C99_015297
   Evidence: PMID 10806397, 1121274, 1679347, 1735445, 1979337, 2048733, 3194209, 6378901, 8241273, 1550553

37. MAR03102, EC 1.3.3.6
   butyryl-CoA + FAD → crotonyl-CoA + FADH2  (peroxisome)
   Genes: V3C99_004769
   Evidence: PMID 13295225, 3597357

38. (S)-3-hydroxybutanoyl-CoA hydro-lyase, EC 4.2.1.17
   crotonyl-CoA + H2O → (S)-3-hydroxybutyryl-CoA  (peroxisome)
   Genes: V3C99_005832 and V3C99_013502
   Evidence: PMID 1735445, 8012501, 8188243, 13295248

Subsystem: Beta oxidation of even-chain fatty acids (peroxisomal)